Possible Homo sapiens genes, matched automatically to the figure's text: CASQ2, RYR2, TRDN, HRC, TNC, MTOR, RHEB, MYC, C1S, BAD, PTEN, RXRA, MDM2

Caption: KEGG pathway of cardiac muscle contraction (a) and PI3K-Akt signaling pathway (b). Myofilament is activated by calcium and bind to troponin C. Troponin combines with tropomyosin and actin through the inhibitory protein troponin I without calcium.
Paper: Exploring the Mechanism of Skeletal Muscle in a Tacrolimus-Induced Posttransplantation Diabetes Mellitus Model on Gene Expression Profiles. Chenlei Zheng, et al. J Diabetes Res. 2020;2020:6542346. PMC6975221, Figure 5
Pathway figure: KEGG pathway of cardiac muscle contraction (a) and PI3K-Akt signaling pathway (b)
